TNFR, FADD, TRADD, RIP, TRAF6 complex

Organism: Homo sapiens

Subunits
Tumor necrosis factor receptor superfamily member 1B (TNFRSF1B, UniProt P20333). Receptor with high affinity for TNFSF2/TNF-alpha and approximately 5-fold lower affinity for homotrimeric TNFSF1/lymphotoxin-alpha. The TRAF1/TRAF2 complex recruits the apoptotic suppressors BIRC2 and BIRC3 to TNFRSF1B/TNFR2. This receptor mediates most of the metabolic effects of TNF-alpha. Isoform 2 blocks TNF-alpha-induced apoptosis, which suggests that it regulates TNF-alpha function by antagonizing its biological activity.
Tumor necrosis factor receptor superfamily member 1A (TNFRSF1A, UniProt P19438). Receptor for TNFSF2/TNF-alpha and homotrimeric TNFSF1/lymphotoxin-alpha. The adapter molecule FADD recruits caspase-8 to the activated receptor. The resulting death-inducing signaling complex (DISC) performs caspase-8 proteolytic activation which initiates the subsequent cascade of caspases (aspartate-specific cysteine proteases) mediating apoptosis. Contributes to the induction of non-cytocidal TNF effects including anti-viral state and activation of the acid sphingomyelinase.
FAS-associated death domain protein (FADD, UniProt Q13158). Apoptotic adaptor molecule that recruits caspase-8 or caspase-10 to the activated Fas (CD95) or TNFR-1 receptors. The resulting aggregate called the death-inducing signaling complex (DISC) performs caspase-8 proteolytic activation. Active caspase-8 initiates the subsequent cascade of caspases mediating apoptosis. Involved in interferon-mediated antiviral immune response, playing a role in the positive regulation of interferon signaling.
Tumor necrosis factor receptor type 1-associated DEATH domain protein (TRADD, UniProt Q15628). The nuclear form acts as a tumor suppressor by preventing ubiquitination and degradation of isoform p19ARF/ARF of CDKN2A by TRIP12: acts by interacting with TRIP12, leading to disrupt interaction between TRIP12 and isoform p19ARF/ARF of CDKN2A (By similarity). Adapter molecule for TNFRSF1A/TNFR1 that specifically associates with the cytoplasmic domain of activated TNFRSF1A/TNFR1 mediating its interaction with FADD. Overexpression of TRADD leads to two major TNF-induced responses, apoptosis and activation of NF-kappa-B.
Receptor-interacting serine/threonine-protein kinase 1 (RIPK1, UniProt Q13546), EC 2.7.11.1. Essential adapter molecule for the activation of NF- kappa-B. Following different upstream signals (binding of inflammatory cytokines, stimulation of pathogen recognition receptors, or DNA damage), particular RIPK1-containing complexes are formed, initiating a limited number of cellular responses. Upon TNFA stimulation RIPK1 is recruited to a TRADD-TRAF complex initiated by TNFR1 trimerization. There, it is ubiquitinated via 'Lys-63'-link chains, inducing its association with the IKK complex, and its activation through NEMO binding of polyubiquitin chains
TNF receptor-associated factor 6 (TRAF6, UniProt Q9Y4K3), EC 2.3.2.27. E3 ubiquitin ligase that, together with UBE2N and UBE2V1, mediates the synthesis of 'Lys-63'-linked-polyubiquitin chains conjugated to proteins, such as IKBKG, IRAK1, AKT1 and AKT2. Also mediates ubiquitination of free/unanchored polyubiquitin chain that leads to MAP3K7 activation. Leads to the activation of NF-kappa-B and JUN. May be essential for the formation of functional osteoclasts. Seems to also play a role in dendritic cells (DCs) maturation and/or activation. Represses c-Myb-mediated transactivation, in B-lymphocytes. Adapter protein that seems to play a role in signal transduction initiated via TNF receptor, IL-1 receptor and IL-17 receptor. Regulates osteoclast differentiation by mediating the activation of adapter protein complex 1 (AP-1) and NF-kappa-B, in response to RANK-L stimulation. Together with MAP3K8, mediates CD40 signals that activate ERK in B-cells and macrophages, and thus may play a role in the regulation of immunoglobulin production.

Regulation
Tumor necrosis factor activates (+) TNFR, FADD, TRADD, RIP, TRAF6 complex